adamts9 (ZFIN:ZDB-GENE-070814-6)
GO-CAM causal activity model. Organism: Danio rerio.

Annotated activities:
- adamts9 acts causally upstream of or within pancreas regeneration [PMID 26963759]
- adamts9 acts causally upstream of or within endocrine pancreas development [PMID 26963759]